Organism: Homo sapiens
Modification: dephosphorylation

Substrates and sites (the sources may list a subunit or partner of the modifying enzyme):
ESR1: Tyr537 [SIGNOR; PMID 26079946]
GHR: Tyr534 [DEPOD, SIGNOR; PMID 12907755]
VCP: Tyr796 [HPRD, SIGNOR; PMID 10364224, 15588985]; Tyr805 [HPRD; PMID 10364224, 15588985]

Enzyme: PTPN3
Protein name: Tyrosine-protein phosphatase non-receptor type 3